Caption: The two routes, “amidated” and “deamidated”, are highlighted. The different sources of the pyridine moiety for NAD synthesis are circled. The metabolites involved are: nicotinic acid (Na), nicotinamide (Nam), nicotinamide riboside (NR), quinolinic acid (Qa), nicotinate mononucleotide (NaMN), nicotinamide mononucleotide (NMN), nicotinate adenine dinucleotide (NaAD), and nicotinamide adenine dinucleotide (NAD). The enzymes involved are: QaPRT (EC 2.4.2.19), NaPRT (EC 2.4.2.11), NamPRT (EC 2.4.2.12), NRK (EC 2.7.1.22), NMNAT (EC 2.7.7.1), and NADS (EC 6.3.5.1).
Paper: Metabolic Profiling of Alternative NAD Biosynthetic Routes in Mouse Tissues. Valerio Mori, et al. PLoS One. 2014;9(11):e113939. PMC4244216, F1
Pathway figure: Metabolic Profiling of Alternative NAD Biosynthetic Routes in Mouse Tissues
